Data on one enzyme class from the literature (BRENDA) (part 2 of 2)
Reaction: Cleaves the N-propeptide of collagen chain alpha1(I) at Pro-/-Gln and of alpha1(II) and alpha2(I) at Ala-/-Gln

Dubail, J.; Kesteloot, F.; Deroanne, C.; Motte, P.; Lambert, V.; Rakic, J.M.; Lapiere, C.; Nusgens, B.; Colige, A. ADAMTS-2 functions as anti-angiogenic and anti-tumoral molecule independently of its catalytic activity (2010), Cell. Mol. Life Sci., 67, 4213-4232.
Organisms: Bos taurus
Function: malfunction (an anti-tumoral activity is also observed when using cells expressing recombinant deleted forms of ADAMTS-2, including catalytically inactive enzyme); physiological function (ADAMTS-2 functions as anti-angiogenic and anti-tumoral molecule independently of its catalytic activity)
Variants: three constructs coding for catalytically inactive ADAMTS-2 or for ADAMTS-2 lacking either the central or the C-terminal domains are created and used for stable transfection of HEK 293-EBNA cells. Results show that the catalytic activity of ADAMTS-2 is dispensable for antiangiogenic activity
Cloning: recombinant bovine ADAMTS-2 is produced in HEK 293-EBNA cells

Bekhouche, M.; Colige, A. The procollagen N-proteinases ADAMTS2, 3 and 14 in pathophysiology (2015), Matrix Biol., 44-46C, 46-53.
Organisms: Bos taurus, Canis lupus familiaris, Gallus gallus, Homo sapiens, Mus musculus, Ovis aries, Rattus norvegicus, Sus scrofa
Natural substrates and products: ADAMTS14 processes type I procollagen (alpha1 and alpha2 chains) and its strong sequence homology with ADAMTS2 suggests that the cleavage should occur at the same site [Bos taurus, Homo sapiens]; ADAMTS3 cleaves the aminopropeptide of type II collagen in swarm rat chondrosarcoma RCS-LTC cells stably transfected with human ADAMTS3 [Homo sapiens]; sequence homology of ADAMTS2 cleavage sites in alpha chain types I-III fibrillar collagens from different species, overview. The bovine enzyme ADAMTS2 cleaves at sites 158NFAP-/-QLSY165 in chain alpha1(I), and at 178NFAA-/-QMAG185 in chain alpha1(II), as well as at 76NFAA-/-QFDA83 in chains alpha2(I), respectively [Bos taurus]; sequence homology of ADAMTS2 cleavage sites in alpha chain types I-III fibrillar collagens from different species, overview. The chicken enzyme ADAMTS2 cleaves at sites 148NFAP-/-QMSY155 in chain alpha1(I), as well as at 74NFAA-/-QYDP81 in chains alpha2(I) [Gallus gallus]; sequence homology of ADAMTS2 cleavage sites in alpha chain types I-III fibrillar collagens from different species, overview. The dog enzyme ADAMTS2 cleaves at sites 154NFAP-/-QMSY161 in chain alpha1(I), and at 147FSP-/-QYDS154 in chain alpha1(III), as well as at 76NFAA-/-QYDG83 in chains alpha2(I) [Canis lupus familiaris]; sequence homology of ADAMTS2 cleavage sites in alpha chain types I-III fibrillar collagens from different species, overview. The human enzyme ADAMTS2 cleaves at sites 158NFAP-/-QLSY165 in chain alpha1(I), at 178NFAA-/-QMAG185 in chain alpha1(II), and at 150NYSP-/-QYDS157 in chain alpha1(III), as well as at 76NFAA-/-QYDG83 in chains alpha2(I), respectively [Homo sapiens]; sequence homology of ADAMTS2 cleavage sites in alpha chain types I-III fibrillar collagens from different species, overview. The murine enzyme ADAMTS2 cleaves at sites 148NFAS-/-QMSY155 in chain alpha1(I), at 178NFAA-/-QMAG185 in chain alpha1(II), and at 151NYSP-/-QFDS158 in chain alpha1(III), as well as at 81NFAA-/-QYSD89 in chains alpha2(I), respectively [Mus musculus]; sequence homology of ADAMTS2 cleavage sites in alpha chain types I-III fibrillar collagens from different species, overview. The rat enzyme ADAMTS2 cleaves at sites 148NFAS-/-QMSY155 in chain alpha1(I), at 110NFAA-/-QMAG117 in chain alpha1(II), and at 15NYSP-/-QFDS158 in chain alpha1(III), as well as at 81NFAA-/-QYSD89 in chains alpha2(I), respectively [Rattus norvegicus]; pro-collagen + H2O -> collagen + collagen N-propeptide [Gallus gallus, Bos taurus, Canis lupus familiaris, Homo sapiens, Mus musculus, Rattus norvegicus, Sus scrofa, Ovis aries]
Metals and ions: Ca2+ (required) [Gallus gallus, Bos taurus, Canis lupus familiaris, Homo sapiens, Mus musculus, Rattus norvegicus, Sus scrofa, Ovis aries]; Zn2+ (required) [Gallus gallus, Bos taurus, Canis lupus familiaris, Homo sapiens, Mus musculus, Rattus norvegicus, Sus scrofa, Ovis aries]
Activators (+): proteolytic cleavage is required for enzyme activation, an autocatalytic cleavage occurring within the carboxy-terminal end, possibly in the PNP-domain, increases its activity [Bos taurus, Homo sapiens, Mus musculus, Rattus norvegicus, Sus scrofa, Ovis aries]
Inhibitors (-): papilin [Bos taurus, Canis lupus familiaris, Gallus gallus, Homo sapiens, Mus musculus, Ovis aries, Rattus norvegicus, Sus scrofa]; TIMP3 [Bos taurus, Canis lupus familiaris, Gallus gallus, Homo sapiens, Mus musculus, Ovis aries, Rattus norvegicus, Sus scrofa]
Function: evolution (the enzyme belongs to the a disintegrin and metalloproteinase with thrombospondin type I domain proteases (ADAMTS) family, M12B ADAM branch) [Bos taurus, Homo sapiens, Mus musculus]; evolution (the enzyme belongs to the disintegrin A and metalloproteinase with thrombospondin type I domain proteases (ADAMTS) family, M12B ADAM branch) [Gallus gallus, Rattus norvegicus, Sus scrofa, Ovis aries]; malfunction (Adamts2-deficient mice phenotype, overview. The absence of ADAMTS2 activity leads to the dermatosparactic type of Ehlers-Danlos syndrome, also previously known as EDS-type VIIC) [Mus musculus]; malfunction (the absence of ADAMTS2 activity leads to the dermatosparactic type of Ehlers-Danlos syndrome, also previously known as EDS-type VIIC) [Homo sapiens]; the activity of proteinases can be controlled by mechanisms such as clearing by internalization into cells or co-localization with their substrates ADAMTS2, 3 and 14, although being secreted, are immobilized at the cell surface, or very close to it, at a location where procollagen processing is physiologically performed. The ancillary domains, especially the second TSR1, are required for efficient interactions with the cell layer compartment and with extracellular matrix components [Gallus gallus, Bos taurus, Canis lupus familiaris, Homo sapiens, Mus musculus, Rattus norvegicus, Sus scrofa, Ovis aries]; physiological function (ADAMTS14, which is coexpressed with ADAMTS2 in different connective tissues, might be responsible for this partial alternative aminoprocollagen endopeptidase activity) [Bos taurus]; physiological function (ADAMTS14, which is coexpressed with ADAMTS2 in different connective tissues, might be responsible for this partial alternative aminoprocollagen endopeptidase activity. Adamts14 gene is potentially implicated in knee osteoarthritis in women. The Adamts14 gene seem to be linked to the predisposition to multiple sclerosis) [Homo sapiens]; physiological function (ADAMTS3 promotes the release of a proteolytically cleaved active form of VEGF-C, a process that increases VEGF-R3 signaling) [Bos taurus, Homo sapiens]; physiological function (enzyme ADAMTS2 is crucial for fibrillar collagen organization, overview) [Canis lupus familiaris]; physiological function (enzyme ADAMTS2 is crucial for fibrillar collagen organization, overview. ADAMTS2 induces the apoptosis of endothelial cells by a mechanism independent of its catalytic activity but potentially related to interactions with a cell surface receptor) [Gallus gallus]; physiological function (enzyme ADAMTS2 is crucial for fibrillar collagen organization, overview. ADAMTS2 induces the apoptosis of endothelial cells by a mechanism independent of its catalytic activity but potentially related to interactions with a cell surface receptor. ADAMTS2 shows potent anti-angiogenic activity) [Bos taurus, Mus musculus, Rattus norvegicus, Sus scrofa, Ovis aries]; physiological function (enzyme ADAMTS2 is crucial for fibrillar collagen organization, overview. ADAMTS2 induces the apoptosis of endothelial cells by a mechanism independent of its catalytic activity but potentially related to interactions with a cell surface receptor. ADAMTS2 shows potent anti-angiogenic activity. In vivo, the formation of tumors in nude mice by HEK cells is strongly reduced when they overexpress ADAMTS2, an observation that is correlated to a reduced intratumoral vascularization but that can also involve direct anti-tumor effects) [Homo sapiens]
Expression: up-regulated (enzyme exxpression is upregulated by glucocorticoids) [Homo sapiens]
Localisation: extracellular (collagen and extracellular matrix) [Gallus gallus, Bos taurus, Canis lupus familiaris, Homo sapiens, Mus musculus, Rattus norvegicus, Sus scrofa, Ovis aries]; identification of nucleolin as a potential endothelial cell surface receptor for ADAMTS2 [Homo sapiens]
Source tissue: blood vessel [Homo sapiens]; cartilage [Bos taurus]; endothelial cell (enzyme expression) [Homo sapiens]; macrophage (enzyme expression) [Homo sapiens]; macrophage (enzyme expression, overexpression by macrophages and peripheral blood monocytes stimulated by glucocorticoids) [Homo sapiens]; monocyte (overexpression by macrophages and peripheral blood monocytes stimulated by glucocorticoids) [Homo sapiens]; ADAMTS14 is usually co-expressed with ADAMTS2, although at a lower level, suggesting potential functional redundancy [Bos taurus]; ADAMTS2 and ADAMTS3, but not ADAMTS14, are more abundant in the culprit plaques from patients presenting with acute myocardial infarction versus stable angina [Homo sapiens]; ADAMTS3 is mainly expressed in cartilage, where it colocalizes with type II procollagen, and in the nervous system [Bos taurus]; nervous system [Bos taurus]; skin [Gallus gallus, Bos taurus, Canis lupus familiaris, Homo sapiens, Mus musculus, Rattus norvegicus, Sus scrofa, Ovis aries]; skin (high expression of ADAMTS2 is detected in all type I collagen-rich tissues from fetal calf such as skin, bones, tendons and aorta, which supports its importance for type I collagen maturation) [Bos taurus]
Post-translational modification: proteolytic modification (ADAMTS2 is synthesized as an inactive proenzyme which is activated by mammalian subtilisins, such as furin, which cleave between the prodomain and the metalloproteinase domain) [Bos taurus, Homo sapiens, Mus musculus, Rattus norvegicus, Sus scrofa, Ovis aries]
Variants: in vivo, the formation of tumors in nude mice by HEK cells is strongly reduced when they overexpress ADAMTS2, an observation that is correlated to a reduced intratumoral vascularization but that can also involve direct anti-tumor effects [Homo sapiens]
pH optimum: the enzyme requires a neutral to slightly basic pH for activity [Gallus gallus, Bos taurus, Canis lupus familiaris, Homo sapiens, Mus musculus, Rattus norvegicus, Sus scrofa, Ovis aries]
Cloning: gene ADAMTS14, alternative splicing is possible [Bos taurus, Homo sapiens]; gene ADAMTS2, alternative splicing is possible [Bos taurus]; gene ADAMTS2, sequence comparisons [Canis lupus familiaris]; gene ADAMTS2, sequence comparisons, alternative splicing is possible [Gallus gallus, Homo sapiens, Mus musculus, Rattus norvegicus, Sus scrofa, Ovis aries]; gene ADAMTS3 [Bos taurus, Homo sapiens]

Bekhouche, M.; Leduc, C.; Dupont, L.; Janssen, L.; Delolme, F.; Vadon-Le Goff, S.; Smargiasso, N.; Baiwir, D.; Mazzucchelli, G.; Zanella-Cleon, I.; Dubail, J.; De Pauw, E.; Nusgens, B.; Hulmes, D.J.; Moali, C.; Colige, A. Determination of the substrate repertoire of ADAMTS2, 3, and 14 significantly broadens their functions and identifies extracellular matrix organization and TGF-beta signaling as primary targets (2016), FASEB J., 30, 1741-1756 .
Organisms: Homo sapiens
Substrates and products: ADAM10 + H2O -> ?; ADAMTS1 + H2O -> ?; C3a-R + H2O -> ?; CTGF + H2O -> ?; decorin + H2O -> ?; DKK3 + H2O -> ? (DKK3 is a highly glycosylated molecule. DKK3 is cleaved at positions 126M-/-V127, 128F-/-S129, and 130E-/-T131. Cleavage of DKK3 with potential implication in testis development); DKK3 + H2O -> ? (DKK3 is a highly glycosylated molecule. DKK3 is cleaved at positions 126M-/-V127. ADAMTS2 cleaves DKK3 upstream of the 2 conserved cysteine-rich domains known to be responsible for the inhibition of the Wnt pathway. Cleavage of DKK3 with potential implication in testis development); Fibronectin + H2O -> ? (release of the 33 kDa fibronectin fragment); fibulin-2 + H2O -> ?; fibulin-3 + H2O -> ?; HLA-A + H2O -> ?; IGFBP5 + H2O -> ?; LTBP1 + H2O -> ? (cleavage of LTBP1 by ADAMTS3 at 315P-/-A316 and 775P-/-A776 positions); LTBP1 + H2O -> ? (LTBP1 cleavage by ADAMTS14 at the 36P-/-G37 position); LTBP2 + H2O -> ?; lysyl oxidase + H2O -> ?; lysyl oxidase homologue 1 + H2O -> ?; analysis of substrate specificity and cleavage site specificity, comparison of ADAMTS2, 3, and 14 isozymes, overview; analysis of substrate specificity and cleavage site specificity, comparison of ADAMTS2, 3, and 14 isozymes, overview. No activity with LTBP1; perlecan + H2O -> ?; POTEJ + H2O -> ?; prosaposin + H2O -> ?; TGF-beta RIII + H2O -> ? (cleavage of TGF-beta RIII (beta-glycan) by ADAMTS3 between the endoglin-like and the zona pellucida domains at the 383P-/-384 site); TGF-beta RIII + H2O -> ? (in the presence of active ADAMTS14, the intact soluble TGF-beta RIII disappears, and a single cleavage product of 50 kDa is observed. No other cleavage product is seen); TGF-beta RIII + H2O -> ? (in the presence of active ADAMTS2, the intact soluble TGF-beta RIII disappears, and a single cleavage product of 50 kDa is observed. No other cleavage product is seen); thrombospondin-1 + H2O -> ?; type I aminoprocollagen + H2O -> ?; type I procollagen + H2O -> ? (cleavage of collagen alpha-1(I) chain and collagen alpha-2(I) chain); type II procollagen + H2O -> ? (cleavage of collagen alpha-1(II) chain); type III procollagen + H2O -> ? (cleavage of collagen alpha-1(III) chain); type III procollagen + H2O -> ? (cleavage of collagen alpha-1(III) chain, cleavage site: GFAP1218-/-1219YYGD); type IV procollagen + H2O -> ? (cleavage of collagen alpha-2(IV) chain); type IV procollagen + H2O -> ? (cleavage of collagen alpha-2(VI) chain and collagen alpha-2(VI) chain); type V procollagen + H2O -> ? (cleavage of collagen alpha-1(V) chain and alpha-2(V) chain); type V procollagen + H2O -> ? (cleavage of collagen alpha-2(V) chain); type XVIII procollagen + H2O -> ? (cleavage of collagen alpha-1(XVIII) chain); versican core protein + H2O -> ?
Localisation: extracellular; extracellular matrix
Source tissue: fibroblast; human dermatosparactic skin fibroblasts lack active ADAMTS2 and only express low amounts of ADAMTS3 and 14
pH optimum: 7.5 (assay at)
Temperature optimum: 37 °C (assay at)
Cloning: gene ADAMTS14, recombinant expression in HEK-293 cells; gene ADAMTS2, recombinant expression in HEK-293 cells; gene ADAMTS3, recombinant expression in HEK-293 cells

Wang, X.; Chen, W.; Zhang, J.; Khan, A.; Li, L.; Huang, F.; Qiu, Z.; Wang, L.; Chen, X. Critical role of ADAMTS2 (a disintegrin and metalloproteinase with thrombospondin motifs 2) in cardiac hypertrophy induced by pressure overload (2017), Hypertension, 69, 1060-1069 .
Organisms: Homo sapiens, Mus musculus, Rattus norvegicus
Natural substrates and products: procollagen I + H2O -> ? [Rattus norvegicus, Homo sapiens, Mus musculus]; procollagen II + H2O -> ? [Rattus norvegicus, Homo sapiens, Mus musculus]; procollagen III + H2O -> ? [Rattus norvegicus, Homo sapiens, Mus musculus]; procollagen V + H2O -> ? [Rattus norvegicus, Homo sapiens, Mus musculus]
Function: malfunction (mice lacking ADAMTS2 display exacerbate cardiac hypertrophy on pressure overload-induced hypertrophic response, whereas mice with cardiac-specific overexpression of ADAMTS2 display alleviation of this detrimental phenotype. A murine model of aortic banding (AB)-induced cardiac hypertrophy, shows that mice after 4-week AB-treatment exhibit dramatically increased ADAMTS2 protein expression. Loss of ADAMTS2 (ADAMTS2-KO mice) aggravates pressure overload-induced hypertrophy) [Mus musculus]; malfunction (overexpression of ADAMTS2 in cultured neonatal rat cardiomyocytes (NRCMs) results in markedly decreased cell sizes compared with those of cells in the control group) [Rattus norvegicus]; physiological function (ADAMTS2 (a disintegrin and metalloproteinase with thrombospondin motifs 2) is recognized as a metalloproteinase that promotes the cleavage of amino propeptides of types I, II, III, and V procollagens. ADAMTS2 regulates the hypertrophic response through inhibiting the activation of the PI3K/AKT-dependent signaling pathway) [Homo sapiens]; physiological function (ADAMTS2 (a disintegrin and metalloproteinase with thrombospondin motifs 2) is recognized as a metalloproteinase that promotes the cleavage of amino propeptides of types I, II, III, and V procollagens. ADAMTS2 regulates the hypertrophic response through inhibiting the activation of the PI3K/AKT-dependent signaling pathway. ADAMTS2 decreases AKT phosphorylation on hypertrophic stress) [Mus musculus]; physiological function (ADAMTS2 (a disintegrin and metalloproteinase with thrombospondin motifs 2) is recognized as a metalloproteinase that promotes the cleavage of amino propeptides of types I, II, III, and V procollagens. ADAMTS2 regulates the hypertrophic response through inhibiting the activation of the PI3K/AKT-dependent signaling pathway. ADAMTS2 modulates Ang II-induced cultured neonatal rat cardiomyocytes (NRCMs) hypertrophy in vitro) [Rattus norvegicus]
Expression: up-regulated (upregulated expression of ADAMTS2 in failing human hearts) [Homo sapiens]; up-regulated (upregulated expression of ADAMTS2 in hypertrophic murine hearts) [Mus musculus]
Localisation: extracellular [Rattus norvegicus, Homo sapiens, Mus musculus]
Source tissue: cardiomyocyte (cultured neonatal rat cardiomyocytes (NRCMs)) [Rattus norvegicus]; heart [Rattus norvegicus]; heart (upregulated expression of ADAMTS2 in failing human hearts, expression analysis of ADAMTS2 in human heart samples from patients with dilated cardiomyopathy and from healthy donors) [Homo sapiens]; heart (upregulated expression of ADAMTS2 in hypertrophic murine hearts) [Mus musculus]
Variants: generation of ADAMTS2-KO mice, phenotype, overview [Mus musculus]

Bekhouche, M.; Colige, A. The procollagen N-proteinases ADAMTS2, 3 and 14 in pathophysiology (2015), Matrix Biol., 44-46, 46-53 .
Organisms: Homo sapiens, Mus musculus
Natural substrates and products: preferential substrate specificity of ADAMTS2, 3, and 14 regarding the different fibrillar procollagens is dictated first by their tissue distribution [Homo sapiens, Mus musculus]
Substrates and products: sequence homology of ADAMTS14 cleavage sites in type I-III fibrillar collagens from different species, overview. ADAMTS14 processes type I procollagen (alpha1 and alpha2 chains) and its strong sequence homology with ADAMTS2 suggests that the cleavage should occur at the same site [Homo sapiens]; sequence homology of ADAMTS2 cleavage sites in type I-III fibrillar collagens from different species, overview [Homo sapiens, Mus musculus]; sequence homology of ADAMTS3 cleavage sites in type I-III fibrillar collagens from different species, overview [Homo sapiens]; type I procollagen + H2O -> ? (alpha1 type I, cleavage sites in procollagen from different origins, overview) [Homo sapiens, Mus musculus]; type I procollagen + H2O -> ? (alpha2 type I, cleavage sites in procollagen from different origins, overview) [Homo sapiens, Mus musculus]; type II procollagen + H2O -> ? (alpha1 type II, cleavage sites in procollagen from different origins, overview) [Homo sapiens, Mus musculus]; type III procollagen + H2O -> ? (alpha1 type III, cleavage sites in procollagen from different origins, overview) [Homo sapiens, Mus musculus]
Function: evolution (the procollagen N-propeptidase belongs to the 'a disintegrin and metalloproteinase with thrombospondin type I domain' proteases (ADAMTS) family, M12B ADAM branch. Beside their specific enzymatic activity, the members are characterized by the presence of four thrombospondin type I domains (TSR1) and a C-terminal procollagen N-proteinase (PNP) domain comprising a protease-and-lacunin (PLAC) domain) [Homo sapiens]; evolution (the procollagen N-propeptidase belongs to the 'a disintegrin and metalloproteinase with thrombospondin type I domain' proteases (ADAMTS) family, M12B ADAM branch. Beside their specific enzymatic activity, the members are characterized by the presence of four thrombospondin type I domains (TSR1) and a C-terminal procollagen N-proteinase (PNP) domain comprising a protease-and-lacunin (PLAC) domain. ADAMTS14 is coexpressed with ADAMTS2) [Homo sapiens, Mus musculus]; malfunction (in Adamts2-KO mouse livers, collagen fibers are thinner and more irregular than in the control littermates, which correlated also with faster collagen degradation. Fragility of the skin occurs in Adamts2-KO mice) [Mus musculus]; malfunction (in vivo, the formation of tumors in nude mice by HEK cells is strongly reduced when they overexpress ADAMTS2, an observation that is correlated to a reduced intratumoral vascularization but that might also involve direct anti-tumor effects. The absence of ADAMTS2 activity leads to a different type of disease, the dermatosparactic type of Ehlers-Danlos syndrome (EDS, also previously known as EDS-type VIIC). The main clinical manifestation of this rare genetic disease is the fragility of the skin, as in Adamts2-KO mice, but joint laxity is usually only moderate, which contrasts with the hypermobility in arthrochalasic EDS. The arthrochalasic type of EDS, caused by mutations affecting the aminoprocollagen cleavage site in alpha1 or alpha2 type I procollagen, is mainly characterized by joint hyperlaxity while skin collagen fibers are only moderately affected. EDS phenotypes, overview) [Homo sapiens]; physiological function (ADAMTS2 and ADAMTS3, but not ADAMTS14, are more abundant in the culprit plaques from patients presenting with acute myocardial infarction (AMI) versus stable angina. Their expression overlap the area positive for CD31 or CD68 suggesting their expression by endothelial cells or macrophages. The Adamts14 gene is potentially implicated in knee osteoarthritis in woman) [Homo sapiens]; physiological function (ADAMTS2 induces the apoptosis of endothelial cells by a mechanism independent of its catalytic activity but potentially related to interactions with a cell surface receptor by one of its C-terminal domains. The role of ADAMTS2 is crucial for collagen fibrils formation) [Mus musculus]; physiological function (ADAMTS2 induces the apoptosis of endothelial cells by a mechanism independent of its catalytic activity but potentially related to interactions with a cell surface receptor by one of its C-terminal domains. The role of ADAMTS2 is crucial for collagen fibrils formation. ADAMTS2 and ADAMTS3, but not ADAMTS14, are more abundant in the culprit plaques from patients presenting with acute myocardial infarction (AMI) versus stable angina. Their expression overlap the area positive for CD31 or CD68 suggesting their expression by endothelial cells or macrophages) [Homo sapiens]; physiological function (ADAMTS3 promotes the release of a proteolytically cleaved active form of VEGF-C, a process that increases VEGF-R3 signaling. ADAMTS2 and ADAMTS3, but not ADAMTS14, are more abundant in the culprit plaques from patients presenting with acute myocardial infarction (AMI) versus stable angina. Their expression overlap the area positive for CD31 or CD68 suggesting their expression by endothelial cells or macrophages) [Homo sapiens]
Expression: up-regulated (enzyme synthesis is increased by TGF beta in vitro and in fibrotic lesions in vivo. ADAMTS2 overexpression by macrophages and peripheral blood monocytes is stimulated by glucocorticoids) [Homo sapiens, Mus musculus]
Localisation: extracellular [Homo sapiens, Mus musculus]
Source tissue: aorta [Homo sapiens, Mus musculus]; bone [Homo sapiens, Mus musculus]; cartilage [Homo sapiens]; fibroblast [Homo sapiens, Mus musculus]; liver [Mus musculus]; macrophage [Homo sapiens, Mus musculus]; mesenchymal cell [Homo sapiens, Mus musculus]; monocyte (from peripheral blood) [Homo sapiens, Mus musculus]; ADAMTS14 is coexpressed with ADAMTS2 in different connective tissues [Homo sapiens]; ADAMTS2 is mainly expressed by fibroblasts and cells of mesenchymal origin and its expression correlates with the expression of type I and type III collagens. ADAMTS14 is coexpressed with ADAMTS2 in different connective tissues [Homo sapiens, Mus musculus]; nervous system [Homo sapiens]; skin [Homo sapiens, Mus musculus]; tendon [Homo sapiens, Mus musculus]
Post-translational modification: proteolytic modification (ADAMTS2 is synthesized as an inactive proenzyme which is activated by mammalian subtilisins, such as furin, which cleave between the prodomain and the metalloproteinase domain. It has also been shown that an autocatalytic cleavage occurring within the carboxy-terminal end, possibly in the PNP-domain, increases its activity) [Homo sapiens, Mus musculus]
Subunits: further to proteolytic processing, the domain composition of ADAMTS2 can also result from an alternative splicing mechanism. Beside the classical 1211 amino acid full length enzyme, a shorter form has been described. It is formed by the first 543 amino acids of the long form (corresponding to exons 1-10) followed by 23 amino acids encoded by an alternative exon present in intron 10 of the long form. This truncated form does contain the metalloproteinase domain but does not show any significant aminoprocollagen peptidase activity [Homo sapiens, Mus musculus]
Cloning: gene ADAMTS2, two isozymes from alternative splicing mechanism. Beside the classical 1211 amino acid full length enzyme, a shorter form has been described. It is formed by the first 543 amino acids of the long form (corresponding to exons 1-10) followed by 23 amino acids encoded by an alternative exon present in intron 10 of the long form [Homo sapiens, Mus musculus]

Colige, A.C. Purification of native or recombinant ADAMTS2, and procollagen I cleavage assay (2020), Methods Mol. Biol., 2043, 55-62 .
Organisms: Bos taurus, Homo sapiens
Natural substrates and products: type I aminoprocollagen + H2O -> ? [Bos taurus, Homo sapiens]; type I procollagen + H2O -> ? [Bos taurus, Homo sapiens]
Substrates and products: ADAMTS2 displays some affinity for type XIV collagen [Bos taurus, Homo sapiens]
Metals and ions: Ca2+ (required) [Bos taurus, Homo sapiens]; Zn2+ (a zinc metalloproteinase) [Bos taurus, Homo sapiens]
Inhibitors (-): EDTA [Bos taurus, Homo sapiens]; no inhibition by AEBSF, NEM and PMSF [Bos taurus, Homo sapiens]
Function: malfunction (in absence of ADAMTS2 activity (Ehlers-Danlos syndrome, dermatosparactic type) accumulation of processed alpha alpha1 and alpha2 chains, pNalpha1 and pNalpha2, is observed) [Homo sapiens]; physiological function (type I collagen is a heterotrimer composed of 2 alpha1 chains and one alpha2 chain (which are the products of different genes) forming a typical triple helical domain. Besides the removal of the signal peptide, the maturation of type I procollagen into mature alpha chains involves cleavages of the aminopropeptide and the carboxypropeptide by aminoprocollagen peptidases (mainly ADAMTS2) and carboxyprocollagen peptidases (BMP1 and tolloids), respectively. In vivo in physiological conditions, only the fully processed alpha alpha1 and alpha2 chains are present in significant amounts. The excision of the aminopropeptide by ADAMTS2 converts the pro-chains into pC-chains, and the pN-chains into mature alpha chains) [Bos taurus, Homo sapiens]
Source tissue: fibroblast [Homo sapiens]; ADAMTS2 is immobilized in connective tissues [Bos taurus, Homo sapiens]; skin [Homo sapiens]; skin (from calf or fetal calf) [Bos taurus]
pH optimum: 7-9 (assay at) [Bos taurus, Homo sapiens]
Temperature optimum: 15-37 °C (assay at) [Homo sapiens]
Cloning: recombinant expression in HEK-293 cells, the enzyme is secreted [Bos taurus]
Purification: native enzyme from cell-free extract by concanavalin A affinity chromatography, elution with alpha-methyl-D-mannoside, followed by heparin affinity chromatography and dialysis [Homo sapiens]; native enzyme from cell-free extract or extracellular recombinant enzyme secreted from HEK-293 cells by concanavalin A affinity chromatography, elution with alpha-methyl-D-mannoside, followed by heparin affinity chromatography and dialysis [Bos taurus]

Sarioglu, N.; Erel, F.; Hismiogullari, A.A.; Cevik, C. Association between the ADAMTS proteinases and obstructive sleep apnea (2019), Sleep Breath., 24, 835-840.
Organisms: Homo sapiens
Function: malfunction (ADAMTS 3, one of the procollagen proteinases, is decreased in severe obstructive sleep apnea (OSA), overview. Lack of ADAMTS 3 proteinase may contribute to process of sleep apnea due to insufficient collagen syntheses); physiological function ('a disintegrin and metalloproteinase with thrombospondin type-1 motifs' (ADAMTS) proteinases have important roles in degradation/repairing of extracellular matrix (ECM). They are thought to play a key role in pathogenesis of many diseases)
Localisation: extracellular

Enzyme: EC 3.4.24.14: procollagen N-endopeptidase.
Dubail 2010, Names used: ADAMTS-2
Bekhouche 2015a, Protein: ADAMTS3 (E1BC50), ADAMTS14 (E1BFV4), ADAMTS2 (P79331) (ADAMTS3 (E1BC50): gene ADAMTS3; gene ADAMTS3; ADAMTS14 (E1BFV4): gene ADAMTS14; gene ADAMTS14; ADAMTS2 (P79331): gene ADAMTS2; gene ADAMTS2) [Bos taurus]; E2R8G2 (gene ADAMTS2; gene ADAMTS2) [Canis lupus familiaris]; gene ADAMTS2; gene ADAMTS2 [Gallus gallus]; ADAMTS3 (O15072), ADAMTS2 (O95450), ADAMTS14 (Q8WXS8) (ADAMTS3 (O15072): gene ADAMTS3; gene ADAMTS3; ADAMTS2 (O95450): gene ADAMTS2; gene ADAMTS2; ADAMTS14 (Q8WXS8): gene ADAMTS14; gene ADAMTS14) [Homo sapiens]; Adamts2 (Q8C9W3) (gene ADAMTS2; gene ADAMTS2) [Mus musculus]; W5P0Z2 (gene ADAMTS2; gene ADAMTS2) [Ovis aries]; Adamts2 (D3ZTE7) (gene ADAMTS2; gene ADAMTS2) [Rattus norvegicus]; ADAMTS2 (I3LAK9) (gene ADAMTS2; gene ADAMTS2) [Sus scrofa]
Bekhouche 2015a, Names used: ADAMTS14 [Bos taurus, Homo sapiens]; ADAMTS2 [Gallus gallus, Bos taurus, Canis lupus familiaris, Homo sapiens, Mus musculus, Rattus norvegicus, Sus scrofa, Ovis aries]; ADAMTS3 [Bos taurus, Homo sapiens]; procollagen N-proteinase [Gallus gallus, Bos taurus, Canis lupus familiaris, Homo sapiens, Mus musculus, Rattus norvegicus, Sus scrofa, Ovis aries]
Bekhouche 2016, Protein: ADAMTS3 (O15072), ADAMTS2 (O95450), ADAMTS14 (Q8WXS8)
Bekhouche 2016, Names used: ADAMTS14; ADAMTS2; ADAMTS3
Wang 2017, Protein: ADAMTS2 (O95450) [Homo sapiens]; Adamts2 (Q8C9W3) [Mus musculus]; Lox (P16636) [Rattus norvegicus]
Wang 2017, Names used: ADAMTS2 (i.e. a disintegrin and metalloproteinase with thrombospondin motifs 2) [Rattus norvegicus, Homo sapiens, Mus musculus]
Bekhouche 2015b, Protein: ADAMTS3 (O15072), ADAMTS2 (O95450), ADAMTS14 (Q8WXS8) [Homo sapiens]; Adamts2 (Q8C9W3) [Mus musculus]
Bekhouche 2015b, Names used: ADAMTS14 [Homo sapiens]; ADAMTS2 [Homo sapiens, Mus musculus]; ADAMTS3 [Homo sapiens]; aminoprocollagen endopeptidase [Homo sapiens, Mus musculus]; procollagen N-proteinase [Homo sapiens, Mus musculus]
Colige 2020, Protein: ADAMTS2 (P79331) [Bos taurus]; ADAMTS2 (O95450) [Homo sapiens]
Colige 2020, Names used: ADAM-TS2 [Bos taurus, Homo sapiens]; ADAMTS2 [Bos taurus, Homo sapiens]
Sarioglu 2019, Protein: ADAMTS3 (O15072)
Sarioglu 2019, Names used: ADAMTS 3; ADAMTS proteinase (i.e. a disintegrin and metalloproteinase with thrombospondin type-1 motifs proteinase); procollagen ADAMTS